# RHOA (ras homolog family member A)

Organism: Homo sapiens
Source: iPTMnet

Substrates (phosphorylation sites) (3):
- EZR (ezrin): T567 (SIGNOR); PMID 35267019
- MSN (moesin): T558 (SIGNOR); PMID 35267019
- RDX (radixin): T564 (SIGNOR); PMID 35267019
